MNXR172437: phosphinothricin acetyltransferase

Reaction: N-Acetylphosphinothricin + CoA = acetyl-CoA + L-phosphinothricin
Not balanced or not checked.
Compounds:
- N-Acetylphosphinothricin (MNXM1099911; sabiorkM:30458)
- CoA (MNXM727276; chebi:57287), C21H32N7O16P3S, charge -4, SMILES CC(C)(COP(=O)([O-])OP(=O)([O-])OC[C@H]1O[C@@H](N2C=NC3=C2N=CN=C3N)[C@H](O)[C@@H]1OP(=O)([O-])[O-])[C@@H](O)C(=O)NCCC(=O)NCCS
- acetyl-CoA (MNXM1104266; chebi:57288), C23H34N7O17P3S, charge -4, SMILES CC(=O)SCCNC(=O)CCNC(=O)[C@H](O)C(C)(C)COP(=O)([O-])OP(=O)([O-])OC[C@H]1O[C@@H](N2C=NC3=C2N=CN=C3N)[C@H](O)[C@@H]1OP(=O)([O-])[O-]
- L-phosphinothricin (MNXM734991; chebi:142859), C5H11NO4P, charge -1, SMILES CP(=O)([O-])CC[C@H]([NH3+])C(=O)[O-]
EC numbers: 2.3.1.183 (phosphinothricin acetyltransferase)

The same reaction in each source database:
- SABIO-RK 14593: Acetyl-CoA + Phosphinothricin = Coenzyme A + N-Acetylphosphinothricin
